Mrpl47 (MGI:MGI:1921850)
GO-CAM causal activity model. Organism: Mus musculus.

Other statements:
- Mrpl47 (located in mitochondrion) [high throughput direct assay: PMID 18614015]